Relationship between hypoxia and response to antiangiogenic therapy in metastatic colorectal cancer
Relationship between hypoxia and response to antiangiogenic therapy in metastatic colorectal cancer. Paola Ulivi, et al. Oncotarget. 2016 Jul 19;7(29):46678-46691. PMC5216829, F1

The mechanisms of action of the three anti-angiogenic drugs (bevacizumab, aflibercept and regorafenib) commonly used in mCRC treatment are shown in the lower part of the figure. Hypoxia inhibits the activity of PHD enzymes, allowing HIF-1α proteins to be stabilized, to dimerize with HIF-1β and to translocate to the nucleus. This complex binds hypoxia response elements (HREs) within the promoters of target genes. HIF-target genes are involved in cell growth and survival, proliferation, metabolic reprogramming, apoptosis and induction of angiogenesis mediated by vascular endothelial growth factor and angiopoietins. HIF-1α may also be upregulated in tumor cells by the activation of the PI3K-AKT-mTOR pathway. VEGF family members and angiopoietins interact with their receptors (VEGFR-1,-2,-3, NP1/2, Tie2), leading to different biological consequences. HIF: hypoxia-inducible factor; PHD: prolyl hydroxylase; HRE: hypoxia response element; PlGF: placenta growth factor; VEGF: vascular endothelial growth factor; VEGFR: vascular endothelial growth factor receptor; NP: neuropilin; Ang: angiopoietin.

Automatic matches of the figure's words to Homo sapiens gene names (unchecked): PTEN, MTOR, PIGF, RET, KIT
